Ortholog: toll-like receptor 3
KEGG ortholog K05401
Symbol: TLR3, CD283

## Pathways
* Lysosome (map04142)
* Necroptosis (map04217)
* Toll-like receptor signaling pathway (map04620)
* Hepatitis C (map05160)
* Hepatitis B (map05161)
* Influenza A (map05164)
* Human papillomavirus infection (map05165)
* Kaposi sarcoma-associated herpesvirus infection (map05167)
* Herpes simplex virus 1 infection (map05168)
* Coronavirus disease - COVID-19 (map05171)

## Diseases
* HIV infection (H01563)
* Infection-induced acute encephalopathy (H02536)

## Functional classification
* KEGG Orthology (KO) > Brite Hierarchies > Protein families: signaling and cellular processes > Pattern recognition receptors
* KEGG Orthology (KO) > Brite Hierarchies > Protein families: signaling and cellular processes > CD molecules
* Pattern recognition receptors > Membrane-bound pattern recognition receptors > Toll-like receptors
* CD molecules > Proteins

## Genes in model organisms
* Homo sapiens (human): TLR3
* Mus musculus (house mouse): Tlr3
* Rattus norvegicus (rat): Tlr3
* Danio rerio (zebrafish): tlr3

## References
* Rock FL et al. A family of human receptors structurally related to Drosophila Toll. Proc Natl Acad Sci U S A 95:588-93 (1998) PMID:9435236
